An enzyme

Reaction
* prenyl diphosphate + 3-methyl-but-3-en-1-yl diphosphate = diphosphate + neryl diphosphate

Reactions in KEGG
* Dimethylallyl diphosphate + Isopentenyl diphosphate <=> Diphosphate + Neryl diphosphate (R01659)

Substrates
* prenyl diphosphate; 3-methyl-but-3-en-1-yl diphosphate

Products
* diphosphate; neryl diphosphate

The enzyme described above: dimethylallylcistransferase
EC 2.5.1.28
Class: Transferases > Transferring alkyl or aryl groups, other than methyl groups > Transferring alkyl or aryl groups, other than methyl groups (only sub-subclass identified to date)
Systematic name: prenyl-diphosphate:3-methyl-but-3-en-1-yl-diphosphate prenylcistransferase
Also called: neryl-diphosphate synthase; dimethylallyl-diphosphate:isopentenyl-diphosphate dimethylallylcistransferase

Comment
* This enzyme will not use larger prenyl diphosphates as efficient donors.

Orthologs
* dimethylallylcistransferase (NDPS1, K18114)

History
* EC 2.5.1.28 created 1984

References
* Banthorpe et al. Biosynthesis of geraniol and nerol in cell-free extracts of Tanacetum vulgare. Phytochemistry 15:91-100 (1976)
* Beytia E et al. Terpene biosynthesis: formation of nerol, geraniol, and other prenols by an enzyme system from Pinus radiata seedlings. Arch Biochem Biophys 129:346-56 (1969) PMID:4303098
